C1x-C8y:*-C8y:C1y+C5x-C8x+C8y; C1y-C8x:C8y-*:C1x+O2x-C8y+O2x; C8y-C8y:C1y+*-*+C8y:C8x+C8x-C8x+C8x
KEGG reaction class RC01548 (atom-type changes at the reaction centre, the different atoms and the matched atoms)

Substrate-product pairs:
- Naringenin / Genistein
- Liquiritigenin / Daidzein

Reactions:
- Naringenin <=> Genistein (R06553)
- Liquiritigenin <=> Daidzein (R06554)
